Ortholog: transcriptional regulator
KEGG ortholog K07734
Symbol: paiB

Functional classification:
* KEGG Orthology (KO) > Brite Hierarchies > Protein families: genetic information processing > Transcription factors
* Transcription factors > Prokaryotic type > Other transcription factors > Others

Genes in model organisms:
* Saccharomyces cerevisiae (budding yeast): YKL070W
* Bacillus subtilis subsp. subtilis 168: paiB
* Pseudomonas aeruginosa PAO1: PA4182

Cross-references:
* COG: COG2808
